Hydrogen Cyanide
Homo sapiens, Comparative Toxicogenomics Database, MeSH D006856

Effects on cell and tissue processes:
- [Plant Extracts results in increased abundance of Hydrogen Cyanide] which results in decreased cellular metabolic process, in A549 Cells (PMID 34740671)
- [[Plant Extracts results in increased abundance of Hydrogen Cyanide] which affects mitotic cell cycle process] which results in increased G0 to G1 transition, in A549 Cells (PMID 34740671)
- [Plant Extracts results in increased abundance of Hydrogen Cyanide] which results in decreased lysosome organization, in A549 Cells (PMID 34740671)
- [Plant Extracts results in increased abundance of Hydrogen Cyanide] which affects mitotic cell cycle process, in A549 Cells (PMID 34740671)
- [Plant Extracts results in increased abundance of Hydrogen Cyanide] which results in increased necrotic cell death, in A549 Cells (PMID 34740671)
- [Plant Extracts results in increased abundance of Hydrogen Cyanide] which affects reactive oxygen species metabolic process, in A549 Cells, Intracellular Space (PMID 34740671)
- [[Plant Extracts results in increased abundance of Hydrogen Cyanide] which affects reactive oxygen species metabolic process] which results in increased abundance of Reactive Oxygen Species, in A549 Cells, Intracellular Space (PMID 34740671)
- [Plant Extracts results in increased abundance of Hydrogen Cyanide] which results in decreased regulation of mitochondrial membrane potential, in A549 Cells, Mitochondria (PMID 34740671)
